pyrroloquinoline quinone biosynthesis

Organisms with evidence: Klebsiella pneumoniae
Source: MetaCyc

Reactions in order:
1. S-adenosyl-L-methionine + a PqqA peptide with an E-X-X-X-Y motif => a PqqA peptide with linked Glu-Tyr residues + 5'-deoxyadenosine + L-methionine + H+ (EC 1.21.98.4; RXN-11176)
   enzyme: glutamate Cγ-tyrosine C3 ligase [Klebsiella pneumoniae], encoded by pqqE (P27507); cofactors: a [4Fe-4S] iron-sulfur cluster
2. a PqqA peptide with linked Glu-Tyr residues + 4 H2O => 2-amino-4-[5-(2-amino-2-carboxylatoethyl)-2-hydroxyphenyl]pentanedioate + a tripeptide + a cleaved PqqA peptide N-terminus + a cleaved PqqA peptide C-terminus (RXN-11177)
   enzyme: Glu-Tyr endopeptidase [Klebsiella pneumoniae], encoded by pqqF (P27508); cofactors: Zn2+
3. 2-amino-4-[5-(2-amino-2-carboxylatoethyl)-2-hydroxyphenyl]pentanedioate => 2-amino-4-[3-(2-amino-2-carboxylatoethyl)-6-oxocyclohexa-1,4-dien-1-yl]pentanedioate (RXN-11178; spontaneous)
4. 2-amino-4-[3-(2-amino-2-carboxylatoethyl)-6-oxocyclohexa-1,4-dien-1-yl]pentanedioate => 6-(2-amino-2-carboxylatoethyl)-1,2,3,4-tetrahydroquinoline-2,4-dicarboxylate + H2O + H+ (RXN-11179; spontaneous)
5. 6-(2-amino-2-carboxylatoethyl)-1,2,3,4-tetrahydroquinoline-2,4-dicarboxylate + oxygen => 6-(2-amino-2-carboxylatoethyl)-7-hydroxy-8-oxo-1,2,3,4,7,8-hexahydroquinoline-2,4-dicarboxylate (RXN-11180)
   no enzyme is linked to this step in the database
6. 6-(2-amino-2-carboxylatoethyl)-7-hydroxy-8-oxo-1,2,3,4,7,8-hexahydroquinoline-2,4-dicarboxylate + an oxidized unknown electron carrier => 6-(2-amino-2-carboxyethyl)-7,8-dioxo-1,2,3,4,7,8-hexahydroquinoline 2,4-dicarboxylate + a reduced unknown electron carrier (EC 1.1.99.-; RXN-15446)
   no enzyme is linked to this step in the database
7. 6-(2-amino-2-carboxyethyl)-7,8-dioxo-1,2,3,4,7,8-hexahydroquinoline 2,4-dicarboxylate + 3 oxygen => pyrroloquinoline quinone + 2 hydrogen peroxide + 2 H2O + H+ (EC 1.3.3.11; RXN-11181)
   enzyme: pyrroloquinoline-quinone synthase [Klebsiella pneumoniae], encoded by pqqC (P27505)

Genes (3): pqqE, pqqF, pqqC

Identifier: PWY-6420
Synonyms: PQQ biosynthesis
Pathway class: Enzyme Cofactor Biosynthesis
Expected taxonomic range: Bacteria
